Protein: Marcks (myristoylated alanine rich protein kinase C substrate)
Organism: Mus musculus
Source: PhosphoSitePlus regulatory sites
Protein type: Actin-binding; Motility/polarity/chemotaxis
UniProt: P26645

Modified sites with a known effect (5):
- S46 phosphorylation: VKVNGDAsPAAAEPG | domain MARCKS | function: protein conformation | PMID 31980612
- S152 phosphorylation: KKKKKRFsFKKSFKL | domain MARCKS | function: receptor internalization, induced; intracellular localization | process: carcinogenesis, induced; cell motility, altered | PMID 20211725; 34556581
- S156 phosphorylation: KRFSFKKsFKLSGFS | domain MARCKS | function: receptor internalization, induced; intracellular localization | process: carcinogenesis, induced; cell motility, altered | PMID 20211725; 34556581
- S160 phosphorylation: FKKSFKLsGFSFKKS | domain MARCKS | function: intracellular localization | process: carcinogenesis, induced; cell motility, altered | PMID 20211725
- S163 phosphorylation: SFKLSGFsFKKSKKE | domain MARCKS | function: intracellular localization | process: carcinogenesis, induced; cell motility, altered | PMID 20211725
